Stemness of T cells and the hematopoietic stem cells: Fate, memory, niche, cytokines
Stemness of T cells and the hematopoietic stem cells: Fate, memory, niche, cytokines. Francesca B Aiello, et al. Cytokine Growth Factor Rev. 2013 Dec;24(6):485-501. PMC6390295, F2

This illustration describes cells defined as “T memory stem cells” according to References [], []. These cells are generated by activating the Wnt pathway during the priming phase. They are long-lived, display robust proliferative and effector capacities. Murine cells are able to reconstitute an effective immune response in immunodeficient hosts. They express low levels of CD44 in mice and high levels of CD45RA in humans.

Text mining of the figure suggests these Homo sapiens genes: SELL, FAS, BCL2, CD44, IL7R, CASP3, IL2, IL2RB
